Reaction: 2 Na(+) (MNXM27) [side 1] + chloride (MNXM735978) [side 1] + L-cysteine (MNXM738068) [side 1] = 2 Na(+) (MNXM27) [side 2] + chloride (MNXM735978) [side 2] + L-cysteine (MNXM738068) [side 2]
Mass and charge balanced. Transport between compartments.

The same reaction in each source database:
- BiGG: Chloride [cytosol] + L-Cysteine [cytosol] + 2 Sodium [cytosol] = Chloride [extracellular] + L-Cysteine [extracellular] + 2 Sodium [extracellular]
- Rhea: L-cysteine(out) + chloride(out) + 2 Na(+)(out) = L-cysteine(in) + chloride(in) + 2 Na(+)(in)
- VMH: 2 Sodium [extracellular] + L-cysteine [extracellular] + Chloride [extracellular] => 2 Sodium [cytosol] + L-cysteine [cytosol] + Chloride [cytosol]

Names: Transport of L-Cysteine into the intestinal cells by ATB0 transporter

Source identifiers: BiGG CYSATB0tc, Rhea 71319, VMH CYSATB0tc
MetaNetX MNXR96991
